Organism: Homo sapiens
Source: DisGeNet, disease

Members (50):
- ABCG2, ABL1, BAX, BCL10, BCL11B, BCL2, BCR, CCND3, CDKN2A, CNOT3, CTCF, DDX3X, DNM2, ECT2L, FBXW7, FLT3, HNRNPH1, IL7R, JAK3, KDM6A, LMO1, LMO2, MLLT10, MTOR, MYB, MYC, MYCN, NOTCH1, NUP214, PHF6, PICALM, PTPN2, PTPRC, RPL10, RPL5, SALL2, SET, SMARCA4, SPI1, STAT1, STIL, TAL1, TCL1A, TLX1, TLX3, TRA, TRB, TYK2, ZBTB16, ZFP36L2

Category: Precursor T-Cell Lymphoblastic Leukemia-Lymphoma